# RAVE complex
Organism: Saccharomyces cerevisiae S288C
Complex Portal accession: CPX-1627
Also called: Regulator of the H+-ATPase of vacuolar and endosomal membranes complex.

Mediates both the biosynthetic assembly and the glucose-induced reassembly of the V-ATPase (CPX-1193). Binds to V1 released from the vacuolar membrane by glucose deprivation and releases V1 upon glucose readdition. Appears to be aiding cytosolic V1 complexes to assemble with V0 at the membrane.

Gene Ontology: vacuolar proton-transporting V-type ATPase complex assembly (GO:0070072); endomembrane system (GO:0012505); RAVE complex (GO:0043291)

Components:
RAV1 (Regulator of V-ATPase in vacuolar membrane protein 1, UniProt P47104)
SKP1 (Suppressor of kinetochore protein 1, UniProt P52286)
RAV2 (Regulator of V-ATPase in vacuolar membrane protein 2, UniProt Q03956)

Evidence: physical interaction evidence used in manual assertion (ECO:0000353); intact:EBI-782900
References: PMID 17623654